MNXR186722: reaction in the MetaNetX namespace

Reaction: L-1-PHOSPHATIDYL-ETHANOLAMINE (MNXM1108119) + L-1-PHOSPHATIDYL-GLYCEROL (MNXM730280) = ethanolamine (MNXM218) + CARDIOLIPIN (MNXM723666)
Mass and charge balanced.
Compounds:
- L-1-PHOSPHATIDYL-ETHANOLAMINE (MNXM1108119; seedM:cpd27339), C7H12NO8P*2, charge 0, SMILES [*]C(=O)OC[C@H](COP(=O)([O-])OCC[NH3+])OC([*])=O
- L-1-PHOSPHATIDYL-GLYCEROL (MNXM730280; seedM:cpd27340), C8H12O10P*2, charge -1, SMILES [*]C(=O)OC[C@H](COP(=O)([O-])OC[C@@H](O)CO)OC([*])=O
- ethanolamine (MNXM218; chebi:57603), C2H8NO, charge 1, SMILES [NH3+]CCO
- CARDIOLIPIN (MNXM723666; seedM:cpd22513), C13H16O17P2*4, charge -2, SMILES [*]C(=O)OC[C@H](COP(=O)([O-])OCC(O)COP(=O)([O-])OC[C@@H](COC([*])=O)OC([*])=O)OC([*])=O

The same reaction in each source database:
- ModelSEED rxn46166: L-1-PHOSPHATIDYL-ETHANOLAMINE + L-1-PHOSPHATIDYL-GLYCEROL = Aminoethanol + CARDIOLIPIN
